10-cis-heptadecenoyl-CoA degradation (yeast) (MetaCyc pathway)

12 reactions in ModelSEED biochemistry, ordered through shared intermediates.

1. H2O + NAD + O2 + CoA + (3R)-hydroxy-undecanoyl-CoA => NADH + Acetyl-CoA + H2O2 + H+ + (3R)-hydroxy-nonanoyl-CoA
  unnamed reaction, rxn41849
2. Acetyl-CoA + 4-cis-undecenoyl-CoA <=> CoA + 6-cis, 3-oxo-tridecenoyl-CoA
  unnamed reaction, rxn40881; EC 2.3.1.16; dG'0 7.4 +/- 0.4 kcal/mol (eQuilibrator)
3. NAD + (3R)-hydroxy, 6-cis-tridecenoyl-CoA <=> NADH + H+ + 6-cis, 3-oxo-tridecenoyl-CoA
  unnamed reaction, rxn42553; dG'0 6.4 +/- 0.3 kcal/mol (eQuilibrator)
4. 2 H2O + 2 NAD + 2 O2 + 2 CoA + 10-cis-heptadecenoyl-CoA => 2 NADH + 2 Acetyl-CoA + 2 H2O2 + 2 H+ + 6-cis-tridecenoyl-CoA
  unnamed reaction, rxn42252
5. O2 + 6-cis-tridecenoyl-CoA => H2O2 + 2-trans,6-cis-tridecadienoyl-CoA
  unnamed reaction, rxn48534
6. (3R)-hydroxy, 6-cis-tridecenoyl-CoA <=> H2O + 2-trans,6-cis-tridecadienoyl-CoA
  unnamed reaction, rxn46436; dG'0 0.6 +/- 0.4 kcal/mol (eQuilibrator)
7. (3R)-hydroxy-undecanoyl-CoA <=> H2O + (3E)-undec-2-enoyl-CoA
  unnamed reaction, rxn43616; dG'0 0.6 +/- 0.4 kcal/mol (eQuilibrator)
8. (3E)-undec-3-enoyl-CoA <=> (3E)-undec-2-enoyl-CoA
  unnamed reaction, rxn41686; EC 5.3.3.8; dG'0 0.0 +/- 0.0 kcal/mol (eQuilibrator)
9. O2 + 4-cis-undecenoyl-CoA => H2O2 + 2-trans, 4-cis-undecadienoyl-CoA
  unnamed reaction, rxn47206
10. NADPH + H+ + 2-trans, 4-cis-undecadienoyl-CoA => NADP + (3E)-undec-3-enoyl-CoA
  unnamed reaction, rxn45576; dG'0 -15.5 +/- 0.4 kcal/mol (eQuilibrator)
11. H2O + NAD + O2 + CoA + (3R)-hydroxy-nonanoyl-CoA => NADH + Acetyl-CoA + H2O2 + H+ + 3-hydroxy-heptanoyl-CoA
  unnamed reaction, rxn43644
12. H2O + NAD + O2 + CoA + 3-hydroxy-heptanoyl-CoA => NADH + Acetyl-CoA + H2O2 + H+ + CPD-15660
  unnamed reaction, rxn46007

Classes: Fatty Acid Degradation; Fatty Acid and Lipid Degradation; Degradation/Utilization/Assimilation